Subcellular localisation of D

Organism: Drosophila melanogaster
Source: Reactome R-DME-390023

Part of: DS ligand bound to FT receptor

Spatzle (SPZ) dimer binding leads to Toll (TL) receptor homodimerisation and activation.
References, PMID: 17318211

Steps in order:

Step 1: FT binds to DS in an adjacent cell
The transmembrane non-classical cadherin Fat (FT) binds extracellularly to the transmembrane non-classical cadherin Dachsous (DS) in adjacent cells.
Inputs: FT + DS
Outputs: DS:FT
Location: plasma membrane
Where:
  DS:FT = complex of FT, DS
References, PMID: 15240556, 16687445, 12540853, 11893338
Followed by: step 2
Leads on, in another pathway, to: GUG binds to FT (in Homo-/heterophilic binding of transmembrane components); Extracellular domains of STAN bind to each other in adjacent cells (in Homo-/heterophilic binding of transmembrane components)

Step 2: DCO binds to FT
Fat (FT) is cleaved in its extracellular domain at an unknown site with the two fragments produced remaining stably associated after processing. The casein kinase 1 epsilon orthologue, Discs overgrown (DCO) binds to the cytoplasmic part of FT.
Inputs: DCO [cytosol] + DS:FT [plasma membrane]
Outputs: DS:FT:DCO [plasma membrane]
Where:
  DS:FT:DCO = complex of FT, DCO, DS
References, PMID: 19540118, 19574458
Followed by: step 3

Step 3: FT is phosphorylated by DCO
The casein kinase 1 epsilon orthologue, Discs overgrown (DCO) phosphorylates the cytoplasmic part of FT at unknown residues.
Inputs: ATP [cytosol] + DS:FT:DCO [plasma membrane]
Outputs: DS:Phospho FT:DCO [plasma membrane] + ADP [cytosol]
Catalysed by: DS:FT:DCO [plasma membrane], protein serine/threonine kinase activity (active unit: DCO) (EC 2.7.11.-)
Where:
  DS:Phospho FT:DCO = complex of DCO, Phospho FT, DS
  Phospho FT: with phosphorylated residue
References, PMID: 19540118, 19574458
Followed by: step 4
Leads on, in another pathway, to: LFT binds to FT and DS (in DS ligand bound to FT receptor)

Step 4: Phospho FT reduces D accumulation at the plasma membrane
There are observations that Fat (FT), Dachsous (DS), and Four-jointed (FJ) modulate the subcellular localisation of Dachs (D). In the absence of FT, D accumulates at the plasma membrane. These suggest a simple model whereby signalling through FT regulates the stability of the serine/threonine kinase, Warts (WTS), by reducing protein levels of D at the plasma membrane so it fails to interact with WTS.
Inputs: D (dachs) [plasma membrane] + DS:Phospho FT:DCO [plasma membrane]
Outputs: D (dachs) [cytosol] + DS:Phospho FT:DCO [plasma membrane]
References, PMID: 16735478, 16980976

Members (4): dachs, dco, ds, ft